Regulated entity: AXL
Type: protein
Organism: Homo sapiens
Identifier: P30530
Protein name: Tyrosine-protein kinase receptor UFO

Curated causal relations that act on it:
GAS6 (Growth arrest-specific protein 6) up-regulates the activity of AXL by binding.
  Evidence (PMID 35022267; Homo sapiens, neutrophil): Chemotherapy-induced infiltration of neutrophils promotes pancreatic cancer metastasis via Gas6/AXL signalling axis. neutrophils are recruited to the metastatic liver via CXCL1 and 2 secretion by metastatic tumour cells. These neutrophils express growth arrest specific 6 (Gas6) which leads to AXL receptor activation on tumour cells enabling their regrowth.Taken together, these results show that the neutrophil attracting cytokines Cxcl1 and 2 are highly expressed in metastatic livers in response to gemcitabine withdrawal and this favours CXCR2-dependent recruitment of neutrophils at the hepatic metastatic site.

GAS6 (Growth arrest-specific protein 6) up-regulates AXL by binding.
  Evidence (PMID 16362042; Homo sapiens): Receptor tyrosine kinases of the axl family are activated by the vitamin k-dependent protein gas6. We report the identification of ligands for tyro 3 (alternatively called sky, rse, brt, or tif) and axl (alternatively, ark or ufo), members of a previously orphan family of receptor-like tyrosine kinases. These ligands correspond to protein s, a protease regulator that is a potent anticoagulant, and gas6, a protein related to protein s but lacking any known function.
  Evidence (PMID 7867073; Homo sapiens): Receptor tyrosine kinases of the axl family are activated by the vitamin k-dependent protein gas6. We report the identification of ligands for tyro 3 (alternatively called sky, rse, brt, or tif) and axl (alternatively, ark or ufo), members of a previously orphan family of receptor-like tyrosine kinases. These ligands correspond to protein s, a protease regulator that is a potent anticoagulant, and gas6, a protein related to protein s but lacking any known function.

PROS1 (Vitamin K-dependent protein S) up-regulates AXL by binding.
  Evidence (PMID 7867073; Homo sapiens): We report the identification of ligands for tyro 3 (alternatively called sky, rse, brt, or tif) and axl (alternatively, ark or ufo), members of a previously orphan family of receptor-like tyrosine kinases. These ligands correspond to protein s, a protease regulator that is a potent anticoagulant, and gas6, a protein related to protein s but lacking any known function.

AXL (Tyrosine-protein kinase receptor UFO) up-regulates the activity of AXL by phosphorylation at Tyr779 (ADCLDGLyALMSRCW), Tyr821 (QEPDEILyVNMDEGG), Tyr866 (EVHPAGRyVLCPSTT).
  Evidence (PMID 9178760; in vitro): Our data showed that various receptor substrates are at least associated with the C-terminal tyrosine pY821. Two additional potential autophosphorylation sites (pY866 and pY779) may play a minor role in binding of e ector proteins

EGFR (Epidermal growth factor receptor) up-regulates the activity of AXL by phosphorylation at Tyr779 (ADCLDGLyALMSRCW).
  Evidence (PMID 27775700; Homo sapiens): In this study, we have identified for the first time a direct interaction between EGFR and Axl RTKs, with EGF and EGFR induced activation of Axl as a novel signalling pathway to invasion in cancer cells. The activation of Axl was shown to occur through direct phosphorylation by EGFR of Axl tyrosine 779, one of the key residues within Axl that serves as a multi-substrate docking site for further downstream signalling.

N-[4-[(2-amino-3-chloro-4-pyridinyl)oxy]-3-fluorophenyl]-4-ethoxy-1-(4-fluorophenyl)-2-oxo-3-pyridinecarboxamide (chemical) down-regulates AXL by chemical inhibition.
  Evidence (Other; Homo sapiens; Selleck)

N1'-[3-fluoro-4-[[6-methoxy-7-[3-(4-morpholinyl)propoxy]-4-quinolinyl]oxy]phenyl]-N1-(4-fluorophenyl)cyclopropane-1,1-dicarboxamide (chemical) down-regulates the activity of AXL by chemical inhibition.
  Evidence (PMID 22037378; in vitro): Our data set represents the most detailed comprehensive assessment of the reactivity of known and clinical kinase inhibitors across the kinome published to date.   The data also show that for at least 15 of the 27 kinases that are the primary, intended targets for the compounds tested and that are represented in the assay panel, selective inhibitors, as assessed by both absolute selectivity across the kinome and selectivity relative to the primary target, are among the 72 tested here.

cabozantinib (chemical) down-regulates the activity of AXL by chemical inhibition.
  Evidence (PMID 26536165; Homo sapiens, medullary thyroid carcinoma cell): Cabozantinib (XL184) is a small-molecule kinase inhibitor with potent activity toward MET and VEGF receptor 2 (VEGFR2), as well as a number of other receptor tyrosine kinases that have also been implicated in tumor pathobiology, including RET, KIT, AXL, and FLT3.